Overview of altered metabolisms suggested by MetPA; (B) Pathway diagram showing altered metabolites in PCOS follicular fluids
Follicular metabolic changes and effects on oocyte quality in polycystic ovary syndrome patients. Yan Zhang, et al. Oncotarget. 2017 Oct 6;8(46):80472-80480. PMC5655213, F2

(A) Overview of altered metabolisms suggested by MetPA; (B) Pathway diagram showing altered metabolites in PCOS follicular fluids. Upward (downward) arrows indicate slightly higher (lower) levels (p < 0.1) in PCOS. The solid filled upward (downward) arrows indicate significantly higher (lower) levels (p < 0.05) in PCOS.
